MNXR167361: reaction in the MetaNetX namespace

Reaction: acetyl-CoA + 1-hexadecanoyl-sn-glycero-3-phosphocholine = 1-hexadecanoyl-2-acetyl-sn-glycero-3-phosphocholine + CoA
Mass and charge balanced.
Compounds:
- acetyl-CoA (MNXM1104266; chebi:57288), C23H34N7O17P3S, charge -4, SMILES CC(=O)SCCNC(=O)CCNC(=O)[C@H](O)C(C)(C)COP(=O)([O-])OP(=O)([O-])OC[C@H]1O[C@@H](N2C=NC3=C2N=CN=C3N)[C@H](O)[C@@H]1OP(=O)([O-])[O-]
- 1-hexadecanoyl-sn-glycero-3-phosphocholine (MNXM1107742; chebi:72998), C24H50NO7P, charge 0, SMILES CCCCCCCCCCCCCCCC(=O)OC[C@@H](O)COP(=O)([O-])OCC[N+](C)(C)C
- 1-hexadecanoyl-2-acetyl-sn-glycero-3-phosphocholine (MNXM12588; chebi:75219), C26H52NO8P, charge 0, SMILES CCCCCCCCCCCCCCCC(=O)OC[C@H](COP(=O)([O-])OCC[N+](C)(C)C)OC(C)=O
- CoA (MNXM727276; chebi:57287), C21H32N7O16P3S, charge -4, SMILES CC(C)(COP(=O)([O-])OP(=O)([O-])OC[C@H]1O[C@@H](N2C=NC3=C2N=CN=C3N)[C@H](O)[C@@H]1OP(=O)([O-])[O-])[C@@H](O)C(=O)NCCC(=O)NCCS

The same reaction in each source database:
- Rhea 37703: 1-hexadecanoyl-sn-glycero-3-phosphocholine + acetyl-CoA = 1-hexadecanoyl-2-acetyl-sn-glycero-3-phosphocholine + CoA
